Regulon: IdeR regulon
Species: Mycobacterium tuberculosis H37Rv
Database: CollecTF
Regulator gene: I6XF43

Targets (1):
- hupB (Rv2986c), DNA-binding protein HU: site CCGGTTTTTCGCAATCCGG at NC_000962.3:3343929-3343947, Consensus search, DNAse footprinting, EMSA, PMID 24858079; site GATGAACAAAGCAGAG at NC_000962.3:3343806-3343821, Consensus search, DNAse footprinting, EMSA, PMID 24858079
